Caption: Schematic summary of the SEPT9_v2/miR92b-3p/FZD10 axis
Paper: SEPT9_v2, frequently silenced by promoter hypermethylation, exerts anti-tumor functions through inactivation of Wnt/β-catenin signaling pathway via miR92b-3p/FZD10 in nasopharyngeal carcinoma cells. Yu Jiang, et al. Clin Epigenetics. 2020;12:41. PMC7059696, F8
Pathway figure: Schematic summary of the SEPT9_v2/miR92b-3p/FZD10 axis
